Targets of MSN1
Saccharomyces cerevisiae S288C, Saccharomyces Genome Database

Regulator gene: YOL116W, Msn1p

Targets (25):
- SDS24 (YBR214W), Sds24p: microarray RNA expression level
- FUS1 (YCL027W), Fus1p: microarray RNA expression level
- GLK1 (YCL040W), glucokinase: microarray RNA expression level
- HSP30 (YCR021C), Hsp30p: microarray RNA expression level
- HMRA1 (YCR097W), Hmra1p: microarray RNA expression level
- YDL152W: microarray RNA expression level
- HSP42 (YDR171W), heat shock protein HSP42: microarray RNA expression level
- CSN9 (YDR179C), Csn9p: microarray RNA expression level
- MUS81 (YDR386W), Mus81p: microarray RNA expression level
- CGR1 (YGL029W), Cgr1p: microarray RNA expression level
- RTS3 (YGR161C), Rts3p: microarray RNA expression level
- LRP1 (YHR081W), Lrp1p: microarray RNA expression level
- SPL2 (YHR136C), Spl2p: microarray RNA expression level
- MHO1 (YJR008W), Mho1p: microarray RNA expression level
- UTP11 (YKL099C), rRNA-processing protein UTP11: microarray RNA expression level
- FYV7 (YLR068W), Fyv7p: microarray RNA expression level
- TSL1 (YML100W), trehalose 6-phosphate synthase/phosphatase complex subunit: microarray RNA expression level
- MRPS17 (YMR188C), mitochondrial 37S ribosomal protein uS17m MRPS17: microarray RNA expression level
- PRP24 (YMR268C), U6 snRNP complex subunit PRP24: microarray RNA expression level
- JJJ1 (YNL227C), Jjj1p: microarray RNA expression level
- MPP6 (YNR024W), Mpp6p: microarray RNA expression level
- AKR2 (YOR034C), putative palmitoyltransferase AKR2: microarray RNA expression level
- MTR10 (YOR160W), mRNA transport regulator MTR10: microarray RNA expression level
- FIT3 (YOR383C), Fit3p: microarray RNA expression level
- DIB1 (YPR082C), U4/U6-U5 snRNP complex subunit DIB1: microarray RNA expression level
